a holo [BryP acyl-carrier protein] (cpd48632) in ModelSEED biochemistry

formula C14H26N3O8PR2S, charge 0; SMILES *[NH2+][C@@H](COP(=O)([O-])OCC(C)(C)[C@@H](O)C(=O)NCCC(=O)NCCS)C(*)=O

MetaCyc BryP-ACP

Formed in:
- 2 NADPH + 5 H+ + a D-lactyl-[BryA polyketide synthase] + 3 a malonyl-[BryP acyl-carrier protein] <=> 2 NADP + 3 CO2 + 3 a holo [BryP acyl-carrier protein] + a (5R,7R,8R)-5,7,8-trihydroxy-3-oxononanoyl-[BryA polyketide synthase] (rxn57375)
- 2 NADPH + 3 H+ + a holo [BryD polyketide synthase] + a malonyl-[BryP acyl-carrier protein] + a 5-hydroxy-8-[(4Z)-4-(2-methoxy-2-oxoethylidene)-6-[(1E,6E)-8-methoxy-3,3-dimethyl-4,8-dioxo-6-[(2S,4R,5R)-2,4,5-trihydroxyhexyl]octa-1,6-dien-1-yl]oxan-2-yl]-6,6-dimethyl-3,7-dioxooctanoyl-[BryC PKS] <=> 2 NADP + CO2 + a holo [BryC polyketide synthase] + a holo [BryP acyl-carrier protein] (rxn57428)
- NADPH + 2 H+ + a holo [BryC polyketide synthase] + a (3E,6E,11E,13S,15R,16R)-5,13,15,16-tetrahydroxy-3,11-di(2-methoxy-2-oxoethylidene)-8,8-dimethyl-9-oxoheptadec-2,6-dienoyl-[BryB polyketide synthase] + a malonyl-[BryP acyl-carrier protein] <=> H2O + NADP + CO2 + a holo [BryB polyketide synthase] + a holo [BryP acyl-carrier protein] (rxn57487)
- 2 S-Adenosyl-L-methionine + a malonyl-[BryP acyl-carrier protein] + a (2E,5Z,7S,8E,13E,15S,17R,18R)-7,15,17,18-tetrahydroxy-5,13-bis(2-methoxy-2-oxoethylidene)-10,10-dimethyl-11-oxononadeca-2,8-dienoyl-[BryC PKS] <=> CO2 + 2 S-Adenosyl-homocysteine + H+ + a holo [BryP acyl-carrier protein] + a 4-[(4Z)-4-(2-methoxy-2-oxoethylidene)-6-[(1E,6E)-8-methoxy-3,3-dimethyl-4,8-dioxo-6-[(2S,4R,5R)-2,4,5-trihydroxyhexyl]octa-1,6-dien-1-yl]oxan-2-yl]-2,2-dimethyl-3-oxobutanoyl-[BryC PKS] (rxn57765)
- 2 NADPH + 2 S-Adenosyl-L-methionine + 4 H+ + a (3E,5S,7R,8R)-5,7,8-trihydroxy-3-(2-methoxy-2-oxoethylidene)nonanoyl-[BryA polyketide synthase] + a holo [BryB polyketide synthase] + 4 a malonyl-[BryP acyl-carrier protein] <=> H2O + 2 NADP + 4 CO2 + 2 S-Adenosyl-homocysteine + a holo [BryA polyketide synthase] + 4 a holo [BryP acyl-carrier protein] (rxn57880)
- NADPH + 3 H+ + 2 a malonyl-[BryP acyl-carrier protein] + a 4-[(4Z)-4-(2-methoxy-2-oxoethylidene)-6-[(1E,6E)-8-methoxy-3,3-dimethyl-4,8-dioxo-6-[(2S,4R,5R)-2,4,5-trihydroxyhexyl]octa-1,6-dien-1-yl]oxan-2-yl]-2,2-dimethyl-3-oxobutanoyl-[BryC PKS] <=> NADP + 2 CO2 + 2 a holo [BryP acyl-carrier protein] + a 5-hydroxy-8-[(4Z)-4-(2-methoxy-2-oxoethylidene)-6-[(1E,6E)-8-methoxy-3,3-dimethyl-4,8-dioxo-6-[(2S,4R,5R)-2,4,5-trihydroxyhexyl]octa-1,6-dien-1-yl]oxan-2-yl]-6,6-dimethyl-3,7-dioxooctanoyl-[BryC PKS] (rxn58049)
Consumed in:
- Malonyl-CoA + a holo [BryP acyl-carrier protein] <=> CoA (rxn57655)